Automatic matches of the figure's words to Homo sapiens gene names (unchecked): CD44, PC, ANK1, CDK5R1, CDC42, RHOA, ELK4, ELK1, JUN

Caption: Rac signaling pathway in Cobb chickens. Molecular interaction and symbols are the same as the description in . The red symbols show the genes that were differentially expressed in breast muscle.
Paper: Exploring Genomic Variants Related to Residual Feed Intake in Local and Commercial Chickens by Whole Genomic Resequencing. Jie Liu, et al. Genes (Basel). 2018 Feb;9(2):57. PMC5852553, Figure 9
Pathway figure: Rac signaling pathway
